TPP regulon
Acetobacter pasteurianus IFO 3283-01, RegPrecise 3

Biological process: Thiamine biosynthesis
Effector: Thiamine pyrophosphate
Regulator family: RF00059
Regulog: TPP - Rhodospirillales
Regulator type: RNA regulatory element
Size: 2 genes in 2 operons
Method: comparative genomics reconstruction; positions are relative to the first gene's start codon

Regulated operons:
- thiD. Element: GCCTTACCGAGGGGA... at -150 (score 70). Genes: thiD (APA01_13250): Phosphomethylpyrimidine kinase ThiD (EC 2.7.4.7).
- thiC. Element: TCGTTCGGGCACCGT... at -183 (score 34.6). Genes: thiC (APA01_25230): Thiamin biosynthesis protein ThiC.
